transient receptor potential cation channel subfamily M member 8
KEGG ortholog K04983
Symbol: TRPM8

[Pathways]
  Inflammatory mediator regulation of TRP channels (map04750)

[Functional classification]
  KEGG Orthology (KO) > Brite Hierarchies > Protein families: signaling and cellular processes > Ion channels
  Ion channels > Voltage-gated cation channels > Transient receptor potential channel (TRP)

[Genes in model organisms]
  Homo sapiens (human): TRPM8
  Mus musculus (house mouse): Trpm8
  Rattus norvegicus (rat): Trpm8

[Cross-references]
  GO: 0005262
  TC: 1.A.4.5.7

[References]
  Peier AM et al. A TRP channel that senses cold stimuli and menthol. Cell 108:705-15 (2002) PMID:11893340
